Organism: Clostridium perfringens (strain SM101 / Type A)

Sub-pathway: D-glyceraldehyde 3-phosphate and acetaldehyde from 2-deoxy-alpha-D-ribose 1-phosphate
Step 1 of 2: Phosphopentomutase, gene deoB (CPR_0371), UniProt Q0SW00, EC 5.4.2.7
  2-deoxy-alpha-D-ribose 1-phosphate = 2-deoxy-D-ribose 5-phosphate [RHEA:27658]
  alpha-D-ribose 1-phosphate = D-ribose 5-phosphate [RHEA:18793]
  Cofactors: Mn(2+)
  Location: Cytoplasm
  Function: Isomerase that catalyzes the conversion of deoxy-ribose 1-phosphate (dRib-1-P) and ribose 1-phosphate (Rib-1-P) to deoxy-ribose 5-phosphate (dRib-5-P) and ribose 5-phosphate (Rib-5-P), respectively.
  Evidence for the pathway: by sequence model
Step 2 of 2: Deoxyribose-phosphate aldolase, gene deoC (CPR_2024), UniProt Q0SRC4, EC 4.1.2.4
  2-deoxy-D-ribose 5-phosphate = D-glyceraldehyde 3-phosphate + acetaldehyde [RHEA:12821]
  Location: Cytoplasm
  Evidence for the pathway: by sequence model

Pathway: 2-deoxy-D-ribose 1-phosphate degradation (carbohydrate degradation) in Clostridium perfringens (strain SM101 / Type A).
